Pathway: CTP biosynthesis via de novo pathway
Organism: Synechococcus elongatus (strain ATCC 33912 / PCC 7942 / FACHB-805) (Anacystis nidulans R2)

Class: Pyrimidine metabolism

Sub-pathway: UDP from UMP (UMPK route)
Step 1 of 1: Uridylate kinase, gene pyrH (Synpcc7942_0506), UniProt Q31QY1, EC 2.7.4.22
  UMP + ATP = UDP + ADP [RHEA:24400]
  Regulation: Inhibited by UTP.
  Location: Cytoplasm
  Evidence for the pathway: by sequence model

Sub-pathway: CTP from UDP
Step 2 of 2: CTP synthase, gene pyrG (Synpcc7942_1954), UniProt Q54775, EC 6.3.4.2
  UTP + L-glutamine + ATP + H2O = CTP + L-glutamate + ADP + phosphate + 2 H(+) [RHEA:26426]
  L-glutamine + H2O = L-glutamate + NH4(+) [RHEA:15889]
  UTP + NH4(+) + ATP = CTP + ADP + phosphate + 2 H(+) [RHEA:16597]
  Regulation: Allosterically activated by GTP, when glutamine is the substrate; GTP has no effect on the reaction when ammonia is the substrate. The allosteric effector GTP functions by stabilizing the protein conformation that binds the tetrahedral intermediate(s) formed during glutamine hydrolysis. Inhibited by the product CTP, via allosteric rather than competitive inhibition.
  Evidence for the pathway: by sequence model
